MNXR177069: beta-amyrin 24-hydroxylase

Reaction: a reduced two electron carrier + O2 + sophoradiol = soyasapogenol B + Acceptor + H2O
Not balanced or not checked.
EC numbers: 1.14.99.43 (Transferred entry: 1.14.14.134)

The same reaction in each source database:
- ModelSEED rxn24601 (beta-amyrin 24-hydroxylase; CYP93E1; RXN-8084.c; beta-amyrin,AH2:oxygen oxidoreductase (24-hydroxylating); sophoradiol 24-hydroxylase): O2 + Sophoradiol + Donor-H2 = H2O + Soyasapogenol B + Acceptor
